GLG1: innate immunity interactions
Curated in InnateDB. Organism: Homo sapiens.

GRK5 physically associates with GLG1 (physical association). pull down, epithelial cell, breast adenocarcinoma cell line, PMID 22952844